Source: MetaCyc pathway diagram

Processes:
1. ethanolamine => acetaldehyde + ammonium
   catalysed by: ethanolamine ammonia-lyase (EutB, EutC) (needs or is activated by adenosylcobalamin) (inhibited by hydroxocobalamin, p-hydroxymercuribenzoate, cyanocobalamin, adeninylpentylcobalamin, DL-2-aminopropan-1-ol, methylcobalamin, (R)-1-aminopropan-2-ol, DL-1,3-diaminopropan-2-ol)
2. coenzyme A + acetaldehyde + NAD+ <=> acetyl-CoA + NADH + H+
   catalysed by: AdhE; DmpF; acetaldehyde dehydrogenase; CmtH; TodI; AdhE (needs or is activated by Fe2+, NAD+, 3-pyridinecarboxaldehyde adenine dinucleotide, a thiol) (inhibited by benzaldehyde, ADP-D-ribose, AMP, guaiacol); 133318 [chloroplast]; aldehyde dehydrogenase; MhpF; EutE
3. phosphate + acetyl-CoA <=> coenzyme A + acetyl phosphate
   catalysed by: phosphotransacetylase; Pta; phosphate acetyltransferase; EutD (needs or is activated by pyruvate); Pta [plasma membrane] (needs or is activated by K+ [plasma membrane]) (inhibited by phosphate [plasma membrane], arsenate [plasma membrane], sulfate [plasma membrane], Na+ [plasma membrane]); PduL; Pta (needs or is activated by ammonium, K+) (inhibited by Na+); Pta (needs or is activated by pyruvate, phosphoenolpyruvate) (inhibited by NADPH, ADP, ATP, pyruvate, NADH, phosphoenolpyruvate); Cre09.g396650.t1.1 [chloroplast]; Pta (needs or is activated by ammonium chloride, Mg2+) (inhibited by ammonium sulfate)
4. ADP + acetyl phosphate <=> ATP + acetate
   catalysed by: Ack (needs or is activated by Mg2+) (inhibited by phenylglyoxal, diethylpyrocarbonate); AckA; 129982 [chloroplast]; AckA (needs or is activated by Mg2+) (inhibited by p-chloromercuribenzoate); acetate kinase; EutQ; EutP; AckA (needs or is activated by Mn2+) (inhibited by Hg2+, p-hydroxymercuribenzoate); acetate kinase (needs or is activated by Mg2+); PurT
5. acetaldehyde + H+ + NADH <=> ethanol + NAD+
   catalysed by: alcohol dehydrogenase; FadH (needs or is activated by Zn2+) (inhibited by EDTA); alcohol dehydrogenase 2 (inhibited by N-isopropylformamide, 4-methylpyrazole, a sulfoxide); alcohol dehydrogenase II; Adh; FurX; AdhE; alcohol dehydrogenase III; UDPGDH; AdhP (inhibited by 4-methylpyrazole, pyrazole); 133318 [chloroplast]; alcohol dehydrogenase I; alcohol dehydrogenase (inhibited by pyrazole); alcohol dehydrogenase V; EutG

Pathway name: ethanolamine utilization

Identifier: PWY0-1477
